ModelSEED biochemistry: EC 4.2.3 (part 2 of 3)

300 reactions.

ent-Copalyl-diphosphate diphosphate-lyase [ent-sandaracopimara-8(14),15-diene-forming] (rxn04174): Copalyl diphosphate => PPi + (+)-Sandaracopimaradiene. EC 4.2.3.18, 4.2.3.29; KEGG R06300, R09120; MetaCyc RXN-4884; Rhea 25536, 25537, 25538, 25539; also called Copalyl-diphosphate diphosphate-lyase (cyclizing); OsKS10; ent-sandaracopimara-8(14),15-diene synthase; ent-sandaracopimaradiene synthase
Copalyl-diphosphate diphosphate-lyase (cyclizing) (rxn04175): Copalyl diphosphate => PPi + Abietadiene. EC 4.2.3.18; KEGG R06301; MetaCyc 4.2.3.18-RXN; also called (+)-copalyl-diphosphate diphosphate-lyase [cyclizing, (-)-abietadiene-forming]; abieta-7,13-diene synthase; abietadiene synthase
Copalyl-diphosphate diphosphate-lyase (cyclizing) (rxn39682): Copalyl diphosphate => PPi + Abietadiene. EC 4.2.3.18; KEGG R06301; MetaCyc 4.2.3.18-RXN; Rhea 13873, 13874, 13875, 13876
ent-Copalyl-diphosphate diphosphate-lyase (rxn03452): Copalyl diphosphate <=> PPi + ent-Kaurene. EC 4.2.3.19; KEGG R05092; MetaCyc 4.2.3.19-RXN; Rhea 22220, 22221, 22222, 22223; also called ent-copalyl-diphosphate diphosphate-lyase (cyclizing, ent-kaurene-forming); ent-kaurene synthase; ent-kaurene synthase B; ent-kaurene synthetase B, ent-copalyl-diphosphate diphosphate-lyase (cyclizing)
ent-kaurene synthase B (rxn18956): Copalyl diphosphate <=> PPi + ent-Kaurene. EC 4.2.3.19; KEGG R05092; MetaCyc 4.2.3.19-RXN; Rhea 22220, 22221, 22222, 22223; also called ent-Copalyl-diphosphate diphosphate-lyase; ent-copalyl-diphosphate diphosphate-lyase (cyclizing, ent-kaurene-forming); ent-kaurene synthase; ent-kaurene synthetase B, ent-copalyl-diphosphate diphosphate-lyase (cyclizing); obsolete duplicate of rxn03452
geranyldiphosphate diphosphate lyase [(+)-(R)-limonene-forming] (rxn04136): Geranyldiphosphate => PPi + (+)-Limonene. EC 4.2.3.20; KEGG R06120; MetaCyc 4.2.3.20-RXN; Rhea 10940, 10941, 10942, 10943; also called (+)-limonene synthase; (R)-limonene synthase; geranyl-diphosphate diphosphate-lyase [cyclizing, (+)-(4R)-limonene-forming]; geranyl-diphosphate diphosphate-lyase [cyclizing, (R)-limonene-forming]
trans,trans-farnesyl-diphosphate diphosphate-lyase (cyclizing, vetispiradiene-forming) (rxn04379): Farnesyldiphosphate => PPi + Vetispiradiene. EC 4.2.3.21; KEGG R06523; MetaCyc RXN-4823; also called (2E,6E)-farnesyl diphosphate diphosphate-lyase (cyclizing, vetispiradiene-forming); HVS; pemnaspirodiene synthase; trans,trans-farnesyl-diphosphate diphosphate-lyase (cyclizing,
2-trans,6-trans-farnesyl-diphosphate diphosphate-lyase [(1E,4S,5E,7R)-germacra-1(10),5-dien-11-ol-forming] (rxn07462): H2O + Farnesyldiphosphate => PPi + Germacradienol. EC 4.2.3.22; KEGG R07647; MetaCyc RXN-8648; Rhea 22436, 22437, 22438, 22439; also called (2E,6E)-farnesyl-diphosphate diphosphate-lyase [(1E,4S,5E,7R)-germacra-1(10),5-dien-11-ol-forming]; 2-trans,6-trans-farnesyl-diphosphate diphosphate-lyase; [(1E,4S,5E,7R)-germacra-1(10),5-dien-11-ol-forming]; germacradienol synthase
2-trans,6-trans-farnesyl-diphosphate diphosphate-lyase (germacrene-A-forming) (rxn07464): Farnesyldiphosphate => PPi + (+)-Germacrene A. EC 4.2.3.23; KEGG R07649; MetaCyc RXN-11527; Rhea 12516, 12517, 12518, 12519; also called (+)-(10R)-germacrene A synthase; (+)-germacrene A synthase; (2E,6E)-farnesyl diphosphate diphosphate-lyase [(+)-(R)-germacrene-A-forming]; (germacrene-A-forming)
2-trans,6-trans-farnesyl-diphosphate diphosphate-lyase (amorpha-4,11-diene-forming) (rxn07446): Farnesyldiphosphate => PPi + Amorpha-4,11-diene. EC 4.2.3.24; KEGG R07630; MetaCyc RXN-8046; Rhea 18325, 18326, 18327, 18328; also called (2E,6E)-farnesyl diphosphate diphosphate-lyase (amorpha-4,11-diene-forming); (amorpha-4,11-diene-forming); 2-trans,6-trans-farnesyl-diphosphate diphosphate-lyase; amorpha-4,11-diene synthase
geranyl-diphosphate diphosphate-lyase [(3R)-linalool-forming] (rxn07448): H2O + Geranyldiphosphate => PPi + Linalool. EC 4.2.3.26; KEGG R07632; MetaCyc 4.2.3.26-RXN; Rhea 68708, 68709, 68710, 68711; also called (-)-3R-linalool synthase; (3R)-linalool synthase; R-linalool synthase
geranyl-diphosphate diphosphate-lyase [(3R)-linalool-forming] (rxn39845): H2O + Geranyldiphosphate => PPi + (-)-Linalool. EC 4.2.3.26; KEGG R07632; MetaCyc 4.2.3.26-RXN; Rhea 15809, 15810, 15811, 15812
dimethylallyl-diphosphate diphosphate-lyase (isoprene-forming) (rxn11733): DMAPP => PPi + Isoprene. EC 4.2.3.27; KEGG R08199; MetaCyc 4.2.3.27-RXN; Rhea 13369, 13370, 13371, 13372; also called ISPC; ISPS; isoprene synthase
Isoprene synthase (rxn13774): DMAP <=> Phosphate + Isoprene. EC 4.2.3.27
ent-Copalyl-diphosphate diphosphate-lyase (ent-cassa-12,15-diene-forming) (rxn15984): Copalyl diphosphate => PPi + ent-Cassa-12,15-diene. EC 4.2.3.28; KEGG R09119; MetaCyc RXN-4881; Rhea 25532, 25533, 25534, 25535; also called OsDTC1; OsKS7; ent-cassa-12,15-diene synthase
OsDTC1 (rxn24022): Copalyl diphosphate => PPi + ent-Cassa-12,15-diene. EC 4.2.3.28; KEGG R09119; MetaCyc RXN-4881; Rhea 25532, 25533, 25534, 25535; also called OsKS7; ent-Copalyl-diphosphate diphosphate-lyase (ent-cassa-12,15-diene-forming); ent-cassa-12,15-diene synthase; ent-copalyl-diphosphate diphosphate-lyase (ent-cassa-12,15-diene-forming); obsolete duplicate of rxn15984
ent-Copalyl-diphosphate diphosphate-lyase [ent-pimara-8(14),15-diene-forming] (rxn15985): Copalyl diphosphate => PPi + ent-Pimara-8(14),15-diene. EC 4.2.3.30; KEGG R09121; MetaCyc RXN-7788; Rhea 25540, 25541, 25542, 25543; also called OsKS5; ent-pimara-8(14),15-diene synthase
ent-copalyl-diphosphate diphosphate-lyase [ent-pimara-9(11),15-diene-forming] (rxn16525): Copalyl diphosphate => PPi + ent-Pimara-9(11),15-diene. EC 4.2.3.31; KEGG R09681; MetaCyc RXN-9299; Rhea 25544, 25545, 25546, 25547; also called PMD synthase; ent-pimara-9(11),15-diene synthase
PtTPS-LAS (rxn18957): Copalyl diphosphate => PPi + ent-abieta-8(14),12-diene. EC 4.2.3.32; MetaCyc 4.2.3.32-RXN; also called LPS; ent-copalyl-diphosphate diphosphate-lyase [ent-abieta-8(14),12-diene-forming]; levopimaradiene synthase
copalyl-diphosphate diphosphate-lyase [abieta-8(14),12-diene-forming] (rxn39683): Copalyl diphosphate => PPi + Levopimaradiene. EC 4.2.3.32; KEGG R06302; MetaCyc RXN-8511; Rhea 25548, 25549, 25550, 25551
9alpha-Copalyl-diphosphate diphosphate-lyase (stemar-13-ene-forming) (rxn15980): syn-Copalyl diphosphate <=> PPi + Stemar-13-ene. EC 4.2.3.33; KEGG R09115; MetaCyc RXN-4882; Rhea 25552, 25553, 25554, 25555; also called OsDTC2; OsK8; OsKL8; OsKS8
stemarene synthase (rxn24023): syn-Copalyl diphosphate <=> PPi + Stemar-13-ene. EC 4.2.3.33; KEGG R09115; MetaCyc RXN-4882; Rhea 25552, 25553, 25554, 25555; also called 9alpha-Copalyl-diphosphate diphosphate-lyase (stemar-13-ene-forming); 9alpha-copalyl-diphosphate diphosphate-lyase (stemar-13-ene-forming); OsDTC2; OsK8; obsolete duplicate of rxn15980
9alpha-Copalyl-diphosphate diphosphate-lyase [stemod-13(17)-ene-forming] (rxn15981): syn-Copalyl diphosphate <=> PPi + Stemod-13(17)-ene. EC 4.2.3.34; KEGG R09116; MetaCyc RXN-9291; Rhea 25556, 25557, 25558, 25559; also called OsKSL11; stemod-13(17)-ene synthase; stemodene synthase
9alpha-Copalyl-diphosphate diphosphate-lyase (9beta-pimara-7,15-diene-forming) (rxn15982): syn-Copalyl diphosphate => PPi + 9beta-Pimara-7,15-diene. EC 4.2.3.35; KEGG R09117; MetaCyc RXN-4883; Rhea 25560, 25561, 25562, 25563; also called 9beta-pimara-7,15-diene synthase; OsDTS2; OsKS4; syn-pimara-7,15-diene synthase
9beta-pimara-7,15-diene synthase (rxn24024): syn-Copalyl diphosphate => PPi + 9beta-Pimara-7,15-diene. EC 4.2.3.35; KEGG R09117; MetaCyc RXN-4883; Rhea 25560, 25561, 25562, 25563; also called 9alpha-Copalyl-diphosphate diphosphate-lyase (9beta-pimara-7,15-diene-forming); 9alpha-copalyl-diphosphate diphosphate-lyase (9beta-pimara-7,15-diene-forming); OsDTS2; OsKS4; obsolete duplicate of rxn15982
terpentedienyl-diphosphate diphosphate-lyase (terpentetriene-forming) (rxn16528): Terpentedienyl diphosphate => PPi + Terpentetriene. EC 4.2.3.36; KEGG R09684; MetaCyc RXN-9455; Rhea 25617, 25618, 25619, 25620; also called Cyc2; terpentetriene synthase
(2E,6E)-farnesyl-diphosphate diphosphate-lyase [(+)-epi-isozizaene-forming] (rxn07621): Farnesyldiphosphate <=> PPi + epi-Isozizaene. EC 4.2.3.37; KEGG R07830; MetaCyc RXN-9349; Rhea 25992, 25993, 25994, 25995; also called SCO5222 protein; epi-isozizaene synthase
(2E,6E)-farnesyl-diphosphate diphosphate-lyase [(E)-alpha-bisabolene-forming] (rxn14233): H2O + Farnesyldiphosphate => PPi + Levomenol. EC 4.2.3.38; KEGG R08370; MetaCyc RXN-12516, RXN-8550; also called (2E,6E)-farnesyl-diphosphate diphosphate-lyase[(E)-alpha-bisabolene-forming]; alpha-bisabolene synthase; bisabolene synthase
RXN-12516.c (rxn22962): H2O + Farnesyldiphosphate => PPi + Levomenol. EC 4.2.3.38; KEGG R08370; MetaCyc RXN-12516, RXN-8550; also called (2E,6E)-farnesyl-diphosphate diphosphate-lyase [(E)-alpha-bisabolene-forming]; (2E,6E)-farnesyl-diphosphate diphosphate-lyase[(E)-alpha-bisabolene-forming]; alpha-bisabolene synthase; bisabolene synthase; obsolete duplicate of rxn14233
(2E,6E)-farnesyl-diphosphate diphosphate-lyase [(E)-alpha-bisabolene-forming] (rxn39895): Farnesyldiphosphate => PPi + (E)-alpha-Bisabolene. EC 4.2.3.38; KEGG R08370; MetaCyc RXN-8550
(2E,6E)-farnesyl-diphosphate diphosphate-lyase (8-epi-cedrol-forming) (rxn16002): H2O + Farnesyldiphosphate <=> PPi + 8-epi-Cedrol. EC 4.2.3.39; KEGG R09140; MetaCyc RXN-10004; also called 8-epicedrol synthase; epi-cedrol synthase; epicedrol synthase
(2E,6E)-farnesyl-diphosphate diphosphate-lyase [(Z)-gamma-bisabolene-forming] (rxn16462): Farnesyldiphosphate => PPi + gamma-Bisabolene. EC 4.2.3.40; KEGG R09620; MetaCyc RXN-10005; Rhea 26081, 26082, 26083, 26084; also called (Z)-gamma-bisabolene synthase
geranylgeranyl-diphosphate diphosphate-lyase (elisabethatriene-forming) (rxn16529): Geranylgeranyl diphosphate => PPi + Elisabethatriene. EC 4.2.3.41; KEGG R09685; MetaCyc RXN-10630; also called elisabethatriene cyclase; elisabethatriene synthase
9alpha-Copalyl-diphosphate diphosphate-lyase (aphidicolan-16beta-ol-forming) (rxn04186): Aphidicolan-16beta-ol => syn-Copalyl diphosphate. EC 4.2.3.42; KEGG R06313; not balanced as written (MI:H:1/O:-6/P:-2|CI:3)
aphidicolan-16beta-ol synthase (rxn20990): H2O + Geranylgeranyl diphosphate <=> PPi + Aphidicolan-16beta-ol. EC 4.2.3.42; MetaCyc RXN-10631; also called 9alpha-copalyl-diphosphate diphosphate-lyase (aphidicolan-16beta-ol-forming); PbACS
Geranylgeranyl diphosphate-lyase (fusicocca-2,10(14)-diene-forming) (rxn15987): Geranylgeranyl diphosphate => PPi + Fusicocca-2,10(14)-diene. EC 4.2.3.43; KEGG R09123; MetaCyc RXN-10632; also called PaDC4; PaFS; fusicocca-2,10(14)-diene synthase; fusicoccadiene synthase
Copalyl diphosphate-lyase (isopimara-7,15-diene-forming) (rxn15976): Copalyl diphosphate => PPi + Isopimara-7,15-diene. EC 4.2.3.44; KEGG R09111; MetaCyc RXN-8514; Rhea 26128, 26129, 26130, 26131; also called PaTPS-Iso; isopimara-7,15-diene synthase
copalyl diphosphate-lyase (isopimara-7,15-diene-forming) (rxn24971): Copalyl diphosphate => PPi + Isopimara-7,15-diene. EC 4.2.3.44; KEGG R09111; MetaCyc RXN-8514; Rhea 26128, 26129, 26130, 26131; also called PaTPS-Iso; isopimara-7,15-diene synthase; obsolete duplicate of rxn15976
(+)-copalyl-diphosphate diphosphate-lyase (phyllocladan-16alpha-ol-forming) (rxn16530): H2O + Copalyl diphosphate <=> PPi + Phyllocladan-16alpha-ol. EC 4.2.3.45; KEGG R09686; MetaCyc RXN-10775; also called PaDC1; phyllocladan-16alpha-ol synthase
(2E,6E)-farnesyl-diphosphate lyase [(3E,6E)-alpha-farnesene-forming] (rxn14294): Farnesyldiphosphate => PPi + alpha-Farnesene. EC 4.2.3.46; KEGG R08696; MetaCyc RXN-8574; Rhea 27421, 27422, 27423, 27424; also called (2E,6E)-farnesyl-diphosphate diphosphate-lyase(alpha-farnesene-forming); (E,E)-alpha-farnesene synthase; AFS1; MdAFS1
alpha-farnesene synthase (rxn28404): Farnesyldiphosphate => PPi + alpha-Farnesene. EC 4.2.3.46; KEGG R08696; MetaCyc RXN-8574; Rhea 27421, 27422, 27423, 27424; also called (2E,6E)-farnesyl-diphosphate diphosphate-lyase(alpha-farnesene-forming); (2E,6E)-farnesyl-diphosphate lyase [(3E,6E)-alpha-farnesene-forming]; (E,E)-alpha-farnesene synthase; AFS1; obsolete duplicate of rxn14294
(2E,6E)-farnesyl-diphosphate diphosphate-lyase [(E)-beta-farnesene-forming] (rxn14215): Farnesyldiphosphate => PPi + beta-Farnesene. EC 4.2.3.47; KEGG R08695; MetaCyc RXN-8422; Rhea 27425, 27426, 27427, 27428; also called (2E,6E)-farnesyl-diphosphate diphosphate-lyase(beta-farnesene-forming); TPS10; beta-farnesene synthase; farnesene synthase
(2E,6E)-farnesyl-diphosphate diphosphate-lyase [(3S,6E)-nerolidol-forming] (rxn11885): H2O + Farnesyldiphosphate => PPi + Nerolidol. EC 4.2.3.48; KEGG R08374; MetaCyc RXN-8616; Rhea 27530, 27531, 27532, 27533; also called (3S)-(E)-nerolidol synthase; (3S,6E)-nerolidol synthase; (E)-nerolidol synthase; FaNES1
(2E,6E)-farnesyl-diphosphate diphosphate-lyase [(3R,6E)-nerolidol-forming] (rxn16460): H2O + Farnesyldiphosphate => PPi + (3R,6E)-Nerolidol. EC 4.2.3.49; KEGG R09618; MetaCyc RXN-11575; Rhea 27534, 27535, 27536, 27537; also called (3R,6E)-nerolidol synthase; terpene synthase 1
(2Z,6Z)-farnesyl diphosphate lyase (cyclizing;(+)-alpha-santalene-forming) (rxn16450): (2Z,6Z)-Farnesyl diphosphate => PPi + (+)-alpha-Santalene. EC 4.2.3.50; KEGG R09608; MetaCyc RXN-10567; also called (+)-alpha-santalene synthase [(2Z,6Z)-farnesyl diphosphate cyclizing]; (2Z,6Z)-farnesyl diphosphate lyase [cyclizing, (+)-alpha-santalene-forming]; SBS (ambiguous)
neryl-diphosphate diphosphate-lyase [cyclizing; beta-phellandrene-forming] (rxn16531): Neryl diphosphate => PPi + beta-Phellandrene. EC 4.2.3.51; KEGG R09687; Rhea 27830, 27831, 27832, 27833; also called neryl-diphosphate diphosphate-lyase [cyclizing; beta-phellandrene-forming]
neryl-diphosphate diphosphate-lyase [cyclizing; beta-phellandrene-forming] (rxn16532): Neryl diphosphate => PPi + (+)-beta-Phellandrene. EC 4.2.3.51; KEGG R09687; also called neryl-diphosphate diphosphate-lyase [cyclizing; beta-phellandrene-forming]
neryl-diphosphate diphosphate-lyase [cyclizing; beta-phellandrene-forming] (rxn16533): Neryl diphosphate => PPi + (-)-beta-Phellandrene. EC 4.2.3.51; KEGG R09687; also called neryl-diphosphate diphosphate-lyase [cyclizing; beta-phellandrene-forming]
beta-phellandrene synthase (neryl-diphosphate-cyclizing) (rxn25012): Neryl diphosphate => PPi + Beta-phellandrene. EC 4.2.3.51; MetaCyc RXN-8584; also called PHS1; monoterpene synthase PHS1; neryl-diphosphate diphosphate-lyase [cyclizing, beta-phellandrene-forming]; phellandrene synthase 1
(-)-beta-phellandrene synthase (rxn24055): Geranyldiphosphate => PPi + (-)-beta-Phellandrene. EC 4.2.3.52; MetaCyc RXN-5143; Rhea 25492, 25493, 25494, 25495; also called (-)-(4S)-beta-phellandrene synthase; (4S)-beta-phellandrene synthase (geranyl-diphosphate-cyclizing); geranyl-diphosphate diphosphate-lyase [cyclizing, (4S)-beta-phellandrene-forming]; phellandrene synthase
(2Z,6Z)-farnesyl diphosphate lyase (cyclizing;(+)-endo-beta-bergamotene-forming) (rxn16451): (2Z,6Z)-Farnesyl diphosphate <=> PPi + (+)-endo-beta-Bergamotene. EC 4.2.3.53; KEGG R09609; MetaCyc RXN-10483; Rhea 30467, 30468, 30469, 30470; also called (+)-endo-beta-bergamotene synthase [(2Z,6Z)-farnesyl diphosphate cyclizing]; (2Z,6Z)-farnesyl diphosphate lyase (cyclizing, (+)-endo-beta-bergamotene-forming); SBS (ambiguous)
(2Z,6Z)-farnesyl diphosphate lyase (cyclizing;(-)-endo-alpha-bergamotene-forming) (rxn16449): (2Z,6Z)-Farnesyl diphosphate => PPi + (-)-endo-alpha-Bergamotene. EC 4.2.3.54; KEGG R09607; MetaCyc RXN-10482; Rhea 30471, 30472, 30473, 30474; also called (-)-endo-alpha-bergamotene synthase [(2Z,6Z)-farnesyl diphosphate cyclizing]; (2Z,6Z)-farnesyl diphosphate lyase [cyclizing, (-)-endo-alpha-bergamotene-forming]; SBS (ambiguous)
(2E,6E)-farnesyl-diphosphate diphosphate-lyase [(S)-beta-bisabolene-forming] (rxn16465): Farnesyldiphosphate => PPi + beta-Bisabolene. EC 4.2.3.55; KEGG R09623; MetaCyc RXN-8429; Rhea 28266, 28267, 28268, 28269; also called (S)-beta-bisabolene synthase
(2E,6E)-Farnesyl-diphosphate diphosphate-lyase (gamma-humulene-forming) (rxn12181): Farnesyldiphosphate => PPi + gamma-Humulene. EC 4.2.3.56; KEGG R08540; MetaCyc RXN-8541; also called (gamma-humulene-forming); gamma-humulene synthase; humulene cyclase
(2E,6E)-Farnesyl-diphosphate diphosphate-lyase (caryophyllene-forming) (rxn12182): Farnesyldiphosphate => PPi + Caryophyllene. EC 4.2.3.57; KEGG R08541; MetaCyc RXN-8414; Rhea 28294, 28295, 28296, 28297; also called (-)-beta-caryophyllene synthase; (2E,6E)-farnesyl-diphosphate diphosphate-lyase [(-)-beta-caryophyllene-forming]; (caryophyllene-forming); beta-caryophyllene synthase
(2E,6E)-Farnesyl-diphosphate diphosphate-lyase (longifolene-forming) (rxn12183): Farnesyldiphosphate <=> PPi + Longifolene. EC 4.2.3.58; KEGG R08542; MetaCyc RXN-8540; Rhea 25464, 25465, 25466, 25467; also called longifolene synthase
(2E,6E)-farnesyl-diphosphate diphosphate-lyase [(E)-gamma-bisabolene-forming] (rxn16461): Farnesyldiphosphate => PPi + (E)-gamma-Bisabolene. EC 4.2.3.59; KEGG R09619; MetaCyc RXN-8549; Rhea 28298, 28299, 28300, 28301; also called (E)-gamma-bisabolene synthase
(2E,6E)-farnesyl-diphosphate diphosphate-lyase (germacrene-C-forming) (rxn16466): Farnesyldiphosphate => PPi + Germacrene C. EC 4.2.3.60; KEGG R09624; MetaCyc RXN-8561; Rhea 28302, 28303, 28304, 28305; also called germacrene C synthase
(2E,6E)-farnesyl-diphosphate diphosphate-lyase [(+)-5-epiaristolochene-forming] (rxn16418): Farnesyldiphosphate => PPi + 5-Epiaristolochene. EC 4.2.3.61; KEGG R09574; MetaCyc RXN-4781; Rhea 28635, 28636, 28637, 28638; also called 5-epi-aristolochene synthase; 5-epiaristolochene synthase; EAS; TEAS
(2Z,6E)-farnesyl-diphosphate diphosphate-lyase [(-)-gamma-cadinene-forming] (rxn16452): (2Z,6E)-Farnesyl diphosphate => PPi + (-)-gamma-Cadinene. EC 4.2.3.62; KEGG R09610; Rhea 28639, 28640, 28641, 28642, 68848, 68849
(-)-gamma-cadinene cyclase (rxn22223): (2Z,6E)-Farnesyl diphosphate => PPi + (-)-gamma-cadinene. EC 4.2.3.62; MetaCyc RXN-11906; also called (-)-gamma-cadinene synthase [(2Z,6E)-farnesyl diphosphate cyclizing]; (2Z,6E)-farnesyl-diphosphate diphosphate-lyase [(-)-gamma-cadinene-forming]
(2E,6E)-farnesyl-diphosphate diphosphate-lyase [(+)-cubenene-forming] (rxn16457): Farnesyldiphosphate => PPi + (+)-Cubenene. EC 4.2.3.63; KEGG R09615; MetaCyc RXN-11905; Rhea 29475, 29476, 29477, 29478; also called (+)-cubenene synthase
(2E,6E)-farnesyl-diphosphate diphosphate-lyase [(+)-epicubenol-forming] (rxn16459): H2O + Farnesyldiphosphate => PPi + (+)-Epicubenol. EC 4.2.3.64; KEGG R09617; MetaCyc RXN-11904; Rhea 29479, 29480, 29481, 29482; also called (+)-epicubenol synthase; farnesyl pyrophosphate cyclase (ambiguous)
(2E,6E)-farnesyl-diphosphate diphosphate-lyase (zingiberene-forming) (rxn16366): Farnesyldiphosphate => PPi + Zingiberene. EC 4.2.3.65; KEGG R09525; MetaCyc RXN-8425; Rhea 28643, 28644, 28645, 28646; also called ZIS; alpha-zingiberene synthase; zingiberene synthase
(2E,6E)-Farnesyl-diphosphate diphosphate-lyase (beta-selinene-forming) (rxn12187): Farnesyldiphosphate => PPi + beta-Selinene. EC 4.2.3.66; KEGG R08546; MetaCyc RXN-10685; Rhea 29483, 29484, 29485, 29486; also called (beta-selinene-forming); beta-selinene cyclase
(2E,6E)-farnesyl-diphosphate diphosphate-lyase (cis-muuroladiene-forming) (rxn16468): Farnesyldiphosphate => PPi + cis-Muurola-3,5-diene. EC 4.2.3.67; KEGG R09626; MetaCyc RXN-9962; Rhea 29487, 29488, 29489, 29490; also called MxpSS1; cis-muuroladiene synthase
(2E,6E)-farnesyl-diphosphate diphosphate-lyase (cis-muuroladiene-forming) (rxn16469): Farnesyldiphosphate => PPi + cis-Muurola-4(14),5-diene. EC 4.2.3.67; KEGG R09627; MetaCyc RXN-9963; Rhea 29491, 29492, 29493, 29494; also called MxpSS1; cis-muuroladiene synthase
(2E,6E)-farnesyl-diphosphate diphosphate-lyase (beta-eudesmol-forming) (rxn16367): H2O + Farnesyldiphosphate => PPi + beta-Eudesmol. EC 4.2.3.68; KEGG R09526; MetaCyc RXN-10636; Rhea 29495, 29496, 29497, 29498; also called beta-eudesmol synthase
(2E,6E)-farnesyl-diphosphate diphosphate-lyase [(+)-alpha-barbatene-forming] (rxn16456): Farnesyldiphosphate <=> PPi + (+)-alpha-Barbatene. EC 4.2.3.69; KEGG R09614; MetaCyc RXN-8417; Rhea 29499, 29500, 29501, 29502; also called (+)-alpha-barbatene synthase; AtBS
(2E,6E)-farnesyl-diphosphate diphosphate-lyase (patchoulol-forming) (rxn16471): H2O + Farnesyldiphosphate <=> PPi + Patchoulol. EC 4.2.3.70; KEGG R09629
(2E,6E)-farnesyl-diphosphate diphosphate-lyase (patchoulol-forming) (rxn20955): H2O + Farnesyldiphosphate <=> PPi + Patchouli alcohol. EC 4.2.3.70; MetaCyc RXN-10600; also called patchoulol synthase
(2E,6E)-Farnesyl-diphosphate diphosphate-lyase (germacrene-B-forming) (rxn12186): Farnesyldiphosphate => PPi + Germacrene B. EC 4.2.3.71; KEGG R08545; MetaCyc RXN-8553; Rhea 25444, 25445, 25446, 25447; also called (2E,6E)-farnesyl-diphosphate diphosphate-lyase [(E,E)-germacrene-B-forming]; (E,E)-germacrene B synthase; (germacrene-B-forming)
(2E,6E)-farnesyl-diphosphate diphosphate-lyase [(-)-alpha-gurjunene-forming] (rxn16448): Farnesyldiphosphate => PPi + (-)-alpha-Gurjunene. EC 4.2.3.72; KEGG R09606; MetaCyc RXN-11910; Rhea 29507, 29508, 29509, 29510; also called alpha-gurjunene synthase
trans,trans-farnesyl-diphosphate diphosphate-lyase [cyclizing, (+)-Valencene-forming] (rxn14163): Farnesyldiphosphate => PPi + (+)-Valencene. EC 4.2.3.73; KEGG R08691; MetaCyc RXN-8608; Rhea 29511, 29512, 29513, 29514; also called (2E,6E)-farnesyl-diphosphate diphosphate-lyase (valencene-forming); (2E,6E)-farnesyl-diphosphate diphosphate-lyase [cyclizing, (+)-Valencene-forming]; (2E,6E)-farnesyl-diphosphate diphosphate-lyase [cyclizing,(+)-Valencene-forming]; trans,trans-farnesyl-diphosphate diphosphate-lyase [cyclizing,(+)-Valencene-forming]
(2E,6E)-farnesyl-diphosphate diphosphohydrolase (presilphiperfolan-8beta-ol-forming) (rxn16472): H2O + Farnesyldiphosphate <=> PPi + Presilphiperfolan-8beta-ol. EC 4.2.3.74; KEGG R09630; MetaCyc RXN-10640; Rhea 27954, 27955, 27956, 27957; also called BcBOT2, CND15; presilphiperfolanol synthase
2-trans,6-trans-farnesyl-diphosphate diphosphate-lyase [(-)-Germacrene D-forming] (rxn07463): Farnesyldiphosphate => PPi + (-)-Germacrene D. EC 4.2.3.75; KEGG R07648; MetaCyc RXN-8562; Rhea 12016, 12017, 12018, 12019; also called (-)-germacrene D synthase; (2E,6E)-farnesyl-diphosphate diphosphate-lyase [(-)-germacrene-D-forming]; 2-trans,6-trans-farnesyl-diphosphate diphosphate-lyase; [(-)-Germacrene D-forming]
(2E,6E)-farnesyl-diphosphate diphosphate-lyase [(+)-delta-selinene-forming] (rxn16458): Farnesyldiphosphate => PPi + (+)-delta-Selinene. EC 4.2.3.76; KEGG R09616; MetaCyc RXN-13412, RXN-8566; Rhea 30423, 30424, 30425, 30426; also called (+)-delta-selinene synthase
RXN-13413.c (rxn23656): Farnesyldiphosphate => PPi + Delta-Selinenes. EC 4.2.3.76; MetaCyc RXN-13413; Rhea 25440, 25441, 25442, 25443
(2E,6E)-farnesyl-diphosphate diphosphate-lyase [(+)-germacrene-D-forming] (rxn16402): Farnesyldiphosphate => PPi + (+)-Germacrene D. EC 4.2.3.77; KEGG R09558; MetaCyc RXN-8939; Rhea 30427, 30428, 30429, 30430, 68716, 68717; also called (+)-germacrene D synthase